Organism: Bos taurus

Pathways
De Novo Triacylglycerol Biosynthesis TG(14:0/16:0/20:2(11Z,14Z)) (SMP0072747); De Novo Triacylglycerol Biosynthesis TG(14:0/16:0/20:3(5Z,8Z,11Z)) (SMP0072748); De Novo Triacylglycerol Biosynthesis TG(14:0/16:0/20:3(8Z,11Z,14Z)) (SMP0072749); De Novo Triacylglycerol Biosynthesis TG(14:0/16:0/20:4(5Z,8Z,11Z,14Z)) (SMP0072750); De Novo Triacylglycerol Biosynthesis TG(14:0/16:0/20:4(8Z,11Z,14Z,17Z)) (SMP0072751); De Novo Triacylglycerol Biosynthesis TG(14:0/16:0/20:5(5Z,8Z,11Z,14Z,17Z)) (SMP0072752); De Novo Triacylglycerol Biosynthesis TG(14:0/16:0/22:0) (SMP0072753); De Novo Triacylglycerol Biosynthesis TG(14:0/16:0/22:1(13Z)) (SMP0072754); De Novo Triacylglycerol Biosynthesis TG(14:0/16:0/22:2(13Z,16Z)) (SMP0072755); De Novo Triacylglycerol Biosynthesis TG(14:0/16:0/22:4(7Z,10Z,13Z,16Z)) (SMP0072756); De Novo Triacylglycerol Biosynthesis TG(14:0/16:0/22:5(4Z,7Z,10Z,13Z,16Z)) (SMP0072757); De Novo Triacylglycerol Biosynthesis TG(14:0/16:0/22:5(7Z,10Z,13Z,16Z,19Z)) (SMP0072758); De Novo Triacylglycerol Biosynthesis TG(14:0/16:0/22:6(4Z,7Z,10Z,13Z,16Z,19Z)) (SMP0072759); De Novo Triacylglycerol Biosynthesis TG(14:0/16:0/24:0) (SMP0072760); De Novo Triacylglycerol Biosynthesis TG(14:0/16:0/24:1(15Z)) (SMP0072761); De Novo Triacylglycerol Biosynthesis TG(14:0/16:1(9Z)/16:1(9Z)) (SMP0072762); De Novo Triacylglycerol Biosynthesis TG(14:0/16:1(9Z)/18:0) (SMP0072763); De Novo Triacylglycerol Biosynthesis TG(14:0/16:1(9Z)/18:1(11Z)) (SMP0072764); De Novo Triacylglycerol Biosynthesis TG(14:0/16:1(9Z)/18:1(9Z)) (SMP0072765); De Novo Triacylglycerol Biosynthesis TG(14:0/16:1(9Z)/18:2(9Z,12Z)) (SMP0072766); De Novo Triacylglycerol Biosynthesis TG(14:0/16:1(9Z)/18:3(6Z,9Z,12Z)) (SMP0072767); De Novo Triacylglycerol Biosynthesis TG(14:0/16:1(9Z)/18:3(9Z,12Z,15Z)) (SMP0072768); De Novo Triacylglycerol Biosynthesis TG(14:0/16:1(9Z)/18:4(6Z,9Z,12Z,15Z)) (SMP0072769); De Novo Triacylglycerol Biosynthesis TG(14:0/16:1(9Z)/20:0) (SMP0072770); De Novo Triacylglycerol Biosynthesis TG(14:0/16:1(9Z)/20:1(11Z)) (SMP0072771); De Novo Triacylglycerol Biosynthesis TG(14:0/16:1(9Z)/20:2(11Z,14Z)) (SMP0072772); De Novo Triacylglycerol Biosynthesis TG(14:0/16:1(9Z)/20:3(5Z,8Z,11Z)) (SMP0072773); De Novo Triacylglycerol Biosynthesis TG(14:0/16:1(9Z)/20:3(8Z,11Z,14Z)) (SMP0072774); De Novo Triacylglycerol Biosynthesis TG(14:0/16:1(9Z)/20:4(5Z,8Z,11Z,14Z)) (SMP0072775); De Novo Triacylglycerol Biosynthesis TG(14:0/16:1(9Z)/20:4(8Z,11Z,14Z,17Z)) (SMP0072776); De Novo Triacylglycerol Biosynthesis TG(14:0/16:1(9Z)/20:5(5Z,8Z,11Z,14Z,17Z)) (SMP0072777); De Novo Triacylglycerol Biosynthesis TG(14:0/16:1(9Z)/22:0) (SMP0072778); De Novo Triacylglycerol Biosynthesis TG(14:0/16:1(9Z)/22:1(13Z)) (SMP0072779); De Novo Triacylglycerol Biosynthesis TG(14:0/16:1(9Z)/22:2(13Z,16Z)) (SMP0072780); De Novo Triacylglycerol Biosynthesis TG(14:0/16:1(9Z)/22:4(7Z,10Z,13Z,16Z)) (SMP0072781); De Novo Triacylglycerol Biosynthesis TG(14:0/16:1(9Z)/22:5(4Z,7Z,10Z,13Z,16Z)) (SMP0072782); De Novo Triacylglycerol Biosynthesis TG(14:0/16:1(9Z)/22:5(7Z,10Z,13Z,16Z,19Z)) (SMP0072783); De Novo Triacylglycerol Biosynthesis TG(14:0/16:1(9Z)/22:6(4Z,7Z,10Z,13Z,16Z,19Z)) (SMP0072784); De Novo Triacylglycerol Biosynthesis TG(14:0/16:1(9Z)/24:0) (SMP0072785); De Novo Triacylglycerol Biosynthesis TG(14:0/16:1(9Z)/24:1(15Z)) (SMP0072786); De Novo Triacylglycerol Biosynthesis TG(14:0/18:0/18:0) (SMP0072787); De Novo Triacylglycerol Biosynthesis TG(14:0/18:0/18:1(11Z)) (SMP0072788); De Novo Triacylglycerol Biosynthesis TG(14:0/18:0/18:1(9Z)) (SMP0072789); De Novo Triacylglycerol Biosynthesis TG(14:0/18:0/18:2(9Z,12Z)) (SMP0072790); De Novo Triacylglycerol Biosynthesis TG(14:0/18:0/18:3(6Z,9Z,12Z)) (SMP0072791); De Novo Triacylglycerol Biosynthesis TG(14:0/18:0/18:3(9Z,12Z,15Z)) (SMP0072792); De Novo Triacylglycerol Biosynthesis TG(14:0/18:0/18:4(6Z,9Z,12Z,15Z)) (SMP0072793); De Novo Triacylglycerol Biosynthesis TG(14:0/18:0/20:0) (SMP0072794); De Novo Triacylglycerol Biosynthesis TG(14:0/18:0/20:1(11Z)) (SMP0072795); De Novo Triacylglycerol Biosynthesis TG(14:0/18:0/20:2(11Z,14Z)) (SMP0072796); De Novo Triacylglycerol Biosynthesis TG(14:0/18:0/20:3(5Z,8Z,11Z)) (SMP0072797); De Novo Triacylglycerol Biosynthesis TG(14:0/18:0/20:3(8Z,11Z,14Z)) (SMP0072798); De Novo Triacylglycerol Biosynthesis TG(14:0/18:0/20:4(5Z,8Z,11Z,14Z)) (SMP0072799); De Novo Triacylglycerol Biosynthesis TG(14:0/18:0/20:4(8Z,11Z,14Z,17Z)) (SMP0072800); De Novo Triacylglycerol Biosynthesis TG(14:0/18:0/20:5(5Z,8Z,11Z,14Z,17Z)) (SMP0072801); De Novo Triacylglycerol Biosynthesis TG(14:0/18:0/22:0) (SMP0072802); De Novo Triacylglycerol Biosynthesis TG(14:0/18:0/22:1(13Z)) (SMP0072803); De Novo Triacylglycerol Biosynthesis TG(14:0/18:0/22:2(13Z,16Z)) (SMP0072804); De Novo Triacylglycerol Biosynthesis TG(14:0/18:0/22:4(7Z,10Z,13Z,16Z)) (SMP0072805); De Novo Triacylglycerol Biosynthesis TG(14:0/18:0/22:5(4Z,7Z,10Z,13Z,16Z)) (SMP0072806); De Novo Triacylglycerol Biosynthesis TG(14:0/18:0/22:5(7Z,10Z,13Z,16Z,19Z)) (SMP0072807); De Novo Triacylglycerol Biosynthesis TG(14:0/18:0/22:6(4Z,7Z,10Z,13Z,16Z,19Z)) (SMP0072808); De Novo Triacylglycerol Biosynthesis TG(14:0/18:0/24:0) (SMP0072809); De Novo Triacylglycerol Biosynthesis TG(14:0/18:0/24:1(15Z)) (SMP0072810); De Novo Triacylglycerol Biosynthesis TG(14:0/18:1(11Z)/18:1(11Z)) (SMP0072811); De Novo Triacylglycerol Biosynthesis TG(14:0/18:1(11Z)/18:1(9Z)) (SMP0072812); De Novo Triacylglycerol Biosynthesis TG(14:0/18:1(11Z)/18:2(9Z,12Z)) (SMP0072813); De Novo Triacylglycerol Biosynthesis TG(14:0/18:1(11Z)/18:3(6Z,9Z,12Z)) (SMP0072814); De Novo Triacylglycerol Biosynthesis TG(14:0/18:1(11Z)/18:3(9Z,12Z,15Z)) (SMP0072815); De Novo Triacylglycerol Biosynthesis TG(14:0/18:1(11Z)/18:4(6Z,9Z,12Z,15Z)) (SMP0072816); De Novo Triacylglycerol Biosynthesis TG(14:0/18:1(11Z)/20:0) (SMP0072817); De Novo Triacylglycerol Biosynthesis TG(14:0/18:1(11Z)/20:1(11Z)) (SMP0072818); De Novo Triacylglycerol Biosynthesis TG(14:0/18:1(11Z)/20:2(11Z,14Z)) (SMP0072819); De Novo Triacylglycerol Biosynthesis TG(14:0/18:1(11Z)/20:3(5Z,8Z,11Z)) (SMP0072820); De Novo Triacylglycerol Biosynthesis TG(14:0/18:1(11Z)/20:3(8Z,11Z,14Z)) (SMP0072821); De Novo Triacylglycerol Biosynthesis TG(14:0/18:1(11Z)/20:4(5Z,8Z,11Z,14Z)) (SMP0072822); De Novo Triacylglycerol Biosynthesis TG(14:0/18:1(11Z)/20:4(8Z,11Z,14Z,17Z)) (SMP0072823); De Novo Triacylglycerol Biosynthesis TG(14:0/18:1(11Z)/20:5(5Z,8Z,11Z,14Z,17Z)) (SMP0072824); De Novo Triacylglycerol Biosynthesis TG(14:0/18:1(11Z)/22:0) (SMP0072825); De Novo Triacylglycerol Biosynthesis TG(14:0/18:1(11Z)/22:1(13Z)) (SMP0072826); De Novo Triacylglycerol Biosynthesis TG(14:0/18:1(11Z)/22:2(13Z,16Z)) (SMP0072827); De Novo Triacylglycerol Biosynthesis TG(14:0/18:1(11Z)/22:4(7Z,10Z,13Z,16Z)) (SMP0072828); De Novo Triacylglycerol Biosynthesis TG(14:0/18:1(11Z)/22:5(4Z,7Z,10Z,13Z,16Z)) (SMP0072829); De Novo Triacylglycerol Biosynthesis TG(14:0/18:1(11Z)/22:5(7Z,10Z,13Z,16Z,19Z)) (SMP0072830); De Novo Triacylglycerol Biosynthesis TG(14:0/18:1(11Z)/22:6(4Z,7Z,10Z,13Z,16Z,19Z)) (SMP0072831); De Novo Triacylglycerol Biosynthesis TG(14:0/18:1(11Z)/24:0) (SMP0072832); De Novo Triacylglycerol Biosynthesis TG(14:0/18:1(11Z)/24:1(15Z)) (SMP0072833); De Novo Triacylglycerol Biosynthesis TG(14:0/18:1(9Z)/18:1(9Z)) (SMP0072834); De Novo Triacylglycerol Biosynthesis TG(14:0/18:1(9Z)/18:2(9Z,12Z)) (SMP0072835); De Novo Triacylglycerol Biosynthesis TG(14:0/18:1(9Z)/18:3(6Z,9Z,12Z)) (SMP0072836); De Novo Triacylglycerol Biosynthesis TG(14:0/18:1(9Z)/18:3(9Z,12Z,15Z)) (SMP0072837); De Novo Triacylglycerol Biosynthesis TG(14:0/18:1(9Z)/18:4(6Z,9Z,12Z,15Z)) (SMP0072838); De Novo Triacylglycerol Biosynthesis TG(14:0/18:1(9Z)/20:0) (SMP0072839); De Novo Triacylglycerol Biosynthesis TG(14:0/18:1(9Z)/20:1(11Z)) (SMP0072840); De Novo Triacylglycerol Biosynthesis TG(14:0/18:1(9Z)/20:2(11Z,14Z)) (SMP0072841); De Novo Triacylglycerol Biosynthesis TG(14:0/18:1(9Z)/20:3(5Z,8Z,11Z)) (SMP0072842); De Novo Triacylglycerol Biosynthesis TG(14:0/18:1(9Z)/20:3(8Z,11Z,14Z)) (SMP0072843); De Novo Triacylglycerol Biosynthesis TG(14:0/18:1(9Z)/20:4(5Z,8Z,11Z,14Z)) (SMP0072844); De Novo Triacylglycerol Biosynthesis TG(14:0/18:1(9Z)/20:4(8Z,11Z,14Z,17Z)) (SMP0072845); De Novo Triacylglycerol Biosynthesis TG(14:0/18:1(9Z)/20:5(5Z,8Z,11Z,14Z,17Z)) (SMP0072846); De Novo Triacylglycerol Biosynthesis TG(14:0/18:1(9Z)/22:0) (SMP0072847); De Novo Triacylglycerol Biosynthesis TG(14:0/18:1(9Z)/22:1(13Z)) (SMP0072848); De Novo Triacylglycerol Biosynthesis TG(14:0/18:1(9Z)/22:2(13Z,16Z)) (SMP0072849); De Novo Triacylglycerol Biosynthesis TG(14:0/18:1(9Z)/22:4(7Z,10Z,13Z,16Z)) (SMP0072850); De Novo Triacylglycerol Biosynthesis TG(14:0/18:1(9Z)/22:5(4Z,7Z,10Z,13Z,16Z)) (SMP0072851); De Novo Triacylglycerol Biosynthesis TG(14:0/18:1(9Z)/22:5(7Z,10Z,13Z,16Z,19Z)) (SMP0072852); De Novo Triacylglycerol Biosynthesis TG(14:0/18:1(9Z)/22:6(4Z,7Z,10Z,13Z,16Z,19Z)) (SMP0072853); De Novo Triacylglycerol Biosynthesis TG(14:0/18:1(9Z)/24:0) (SMP0072854); De Novo Triacylglycerol Biosynthesis TG(14:0/18:1(9Z)/24:1(15Z)) (SMP0072855); De Novo Triacylglycerol Biosynthesis TG(14:0/18:2(9Z,12Z)/18:2(9Z,12Z)) (SMP0072856); De Novo Triacylglycerol Biosynthesis TG(14:0/18:2(9Z,12Z)/18:3(6Z,9Z,12Z)) (SMP0072857); De Novo Triacylglycerol Biosynthesis TG(14:0/18:2(9Z,12Z)/18:3(9Z,12Z,15Z)) (SMP0072858); De Novo Triacylglycerol Biosynthesis TG(14:0/18:2(9Z,12Z)/18:4(6Z,9Z,12Z,15Z)) (SMP0072859); De Novo Triacylglycerol Biosynthesis TG(14:0/18:2(9Z,12Z)/20:0) (SMP0072860); De Novo Triacylglycerol Biosynthesis TG(14:0/18:2(9Z,12Z)/20:1(11Z)) (SMP0072861); De Novo Triacylglycerol Biosynthesis TG(14:0/18:2(9Z,12Z)/20:2(11Z,14Z)) (SMP0072862); De Novo Triacylglycerol Biosynthesis TG(14:0/18:2(9Z,12Z)/20:3(5Z,8Z,11Z)) (SMP0072863); De Novo Triacylglycerol Biosynthesis TG(14:0/18:2(9Z,12Z)/20:3(8Z,11Z,14Z)) (SMP0072864); De Novo Triacylglycerol Biosynthesis TG(14:0/18:2(9Z,12Z)/20:4(5Z,8Z,11Z,14Z)) (SMP0072865); De Novo Triacylglycerol Biosynthesis TG(14:0/18:2(9Z,12Z)/20:4(8Z,11Z,14Z,17Z)) (SMP0072866); De Novo Triacylglycerol Biosynthesis TG(14:0/18:2(9Z,12Z)/20:5(5Z,8Z,11Z,14Z,17Z)) (SMP0072867); De Novo Triacylglycerol Biosynthesis TG(14:0/18:2(9Z,12Z)/22:0) (SMP0072868); De Novo Triacylglycerol Biosynthesis TG(14:0/18:2(9Z,12Z)/22:1(13Z)) (SMP0072869); De Novo Triacylglycerol Biosynthesis TG(14:0/18:2(9Z,12Z)/22:2(13Z,16Z)) (SMP0072870); De Novo Triacylglycerol Biosynthesis TG(14:0/18:2(9Z,12Z)/22:4(7Z,10Z,13Z,16Z)) (SMP0072871); De Novo Triacylglycerol Biosynthesis TG(14:0/18:2(9Z,12Z)/22:5(4Z,7Z,10Z,13Z,16Z)) (SMP0072872); De Novo Triacylglycerol Biosynthesis TG(14:0/18:2(9Z,12Z)/22:5(7Z,10Z,13Z,16Z,19Z)) (SMP0072873); De Novo Triacylglycerol Biosynthesis TG(14:0/18:2(9Z,12Z)/22:6(4Z,7Z,10Z,13Z,16Z,19Z)) (SMP0072874); De Novo Triacylglycerol Biosynthesis TG(14:0/18:2(9Z,12Z)/24:0) (SMP0072875); De Novo Triacylglycerol Biosynthesis TG(14:0/18:2(9Z,12Z)/24:1(15Z)) (SMP0072876); De Novo Triacylglycerol Biosynthesis TG(14:0/18:3(6Z,9Z,12Z)/18:3(6Z,9Z,12Z)) (SMP0072877); De Novo Triacylglycerol Biosynthesis TG(14:0/18:3(6Z,9Z,12Z)/18:3(9Z,12Z,15Z)) (SMP0072878); De Novo Triacylglycerol Biosynthesis TG(14:0/18:3(6Z,9Z,12Z)/18:4(6Z,9Z,12Z,15Z)) (SMP0072879); De Novo Triacylglycerol Biosynthesis TG(14:0/18:3(6Z,9Z,12Z)/20:0) (SMP0072880); De Novo Triacylglycerol Biosynthesis TG(14:0/18:3(6Z,9Z,12Z)/20:1(11Z)) (SMP0072881); De Novo Triacylglycerol Biosynthesis TG(14:0/18:3(6Z,9Z,12Z)/20:2(11Z,14Z)) (SMP0072882); De Novo Triacylglycerol Biosynthesis TG(14:0/18:3(6Z,9Z,12Z)/20:3(5Z,8Z,11Z)) (SMP0072883); De Novo Triacylglycerol Biosynthesis TG(14:0/18:3(6Z,9Z,12Z)/20:3(8Z,11Z,14Z)) (SMP0072884); De Novo Triacylglycerol Biosynthesis TG(14:0/18:3(6Z,9Z,12Z)/20:4(5Z,8Z,11Z,14Z)) (SMP0072885); De Novo Triacylglycerol Biosynthesis TG(14:0/18:3(6Z,9Z,12Z)/20:4(8Z,11Z,14Z,17Z)) (SMP0072886); De Novo Triacylglycerol Biosynthesis TG(14:0/18:3(6Z,9Z,12Z)/20:5(5Z,8Z,11Z,14Z,17Z)) (SMP0072887); De Novo Triacylglycerol Biosynthesis TG(14:0/18:3(6Z,9Z,12Z)/22:0) (SMP0072888); De Novo Triacylglycerol Biosynthesis TG(14:0/18:3(6Z,9Z,12Z)/22:1(13Z)) (SMP0072889); De Novo Triacylglycerol Biosynthesis TG(14:0/18:3(6Z,9Z,12Z)/22:2(13Z,16Z)) (SMP0072890); De Novo Triacylglycerol Biosynthesis TG(14:0/18:3(6Z,9Z,12Z)/22:4(7Z,10Z,13Z,16Z)) (SMP0072891); De Novo Triacylglycerol Biosynthesis TG(14:0/18:3(6Z,9Z,12Z)/22:5(4Z,7Z,10Z,13Z,16Z)) (SMP0072892); De Novo Triacylglycerol Biosynthesis TG(14:0/18:3(6Z,9Z,12Z)/22:5(7Z,10Z,13Z,16Z,19Z)) (SMP0072893); De Novo Triacylglycerol Biosynthesis TG(14:0/18:3(6Z,9Z,12Z)/22:6(4Z,7Z,10Z,13Z,16Z,19Z)) (SMP0072894); De Novo Triacylglycerol Biosynthesis TG(14:0/18:3(6Z,9Z,12Z)/24:0) (SMP0072895); De Novo Triacylglycerol Biosynthesis TG(14:0/18:3(6Z,9Z,12Z)/24:1(15Z)) (SMP0072896); De Novo Triacylglycerol Biosynthesis TG(14:0/18:3(9Z,12Z,15Z)/18:3(9Z,12Z,15Z)) (SMP0072897); De Novo Triacylglycerol Biosynthesis TG(14:0/18:3(9Z,12Z,15Z)/18:4(6Z,9Z,12Z,15Z)) (SMP0072898); De Novo Triacylglycerol Biosynthesis TG(14:0/18:3(9Z,12Z,15Z)/20:0) (SMP0072899); De Novo Triacylglycerol Biosynthesis TG(14:0/18:3(9Z,12Z,15Z)/20:1(11Z)) (SMP0072900); De Novo Triacylglycerol Biosynthesis TG(14:0/18:3(9Z,12Z,15Z)/20:2(11Z,14Z)) (SMP0072901); De Novo Triacylglycerol Biosynthesis TG(14:0/18:3(9Z,12Z,15Z)/20:3(5Z,8Z,11Z)) (SMP0072902); De Novo Triacylglycerol Biosynthesis TG(14:0/18:3(9Z,12Z,15Z)/20:3(8Z,11Z,14Z)) (SMP0072903); De Novo Triacylglycerol Biosynthesis TG(14:0/18:3(9Z,12Z,15Z)/20:4(5Z,8Z,11Z,14Z)) (SMP0072904); De Novo Triacylglycerol Biosynthesis TG(14:0/18:3(9Z,12Z,15Z)/20:4(8Z,11Z,14Z,17Z)) (SMP0072905); De Novo Triacylglycerol Biosynthesis TG(14:0/18:3(9Z,12Z,15Z)/20:5(5Z,8Z,11Z,14Z,17Z)) (SMP0072906); De Novo Triacylglycerol Biosynthesis TG(14:0/18:3(9Z,12Z,15Z)/22:0) (SMP0072907); De Novo Triacylglycerol Biosynthesis TG(14:0/18:3(9Z,12Z,15Z)/22:1(13Z)) (SMP0072908); De Novo Triacylglycerol Biosynthesis TG(14:0/18:3(9Z,12Z,15Z)/22:2(13Z,16Z)) (SMP0072909); De Novo Triacylglycerol Biosynthesis TG(14:0/18:3(9Z,12Z,15Z)/22:4(7Z,10Z,13Z,16Z)) (SMP0072910); De Novo Triacylglycerol Biosynthesis TG(14:0/18:3(9Z,12Z,15Z)/22:5(4Z,7Z,10Z,13Z,16Z)) (SMP0072911); De Novo Triacylglycerol Biosynthesis TG(14:0/18:3(9Z,12Z,15Z)/22:5(7Z,10Z,13Z,16Z,19Z)) (SMP0072912); De Novo Triacylglycerol Biosynthesis TG(14:0/18:3(9Z,12Z,15Z)/22:6(4Z,7Z,10Z,13Z,16Z,19Z)) (SMP0072913); De Novo Triacylglycerol Biosynthesis TG(14:0/18:3(9Z,12Z,15Z)/24:0) (SMP0072914); De Novo Triacylglycerol Biosynthesis TG(14:0/18:3(9Z,12Z,15Z)/24:1(15Z)) (SMP0072915); De Novo Triacylglycerol Biosynthesis TG(14:0/18:4(6Z,9Z,12Z,15Z)/18:4(6Z,9Z,12Z,15Z)) (SMP0072916); De Novo Triacylglycerol Biosynthesis TG(14:0/18:4(6Z,9Z,12Z,15Z)/20:0) (SMP0072917); De Novo Triacylglycerol Biosynthesis TG(14:0/18:4(6Z,9Z,12Z,15Z)/20:1(11Z)) (SMP0072918); De Novo Triacylglycerol Biosynthesis TG(14:0/18:4(6Z,9Z,12Z,15Z)/20:2(11Z,14Z)) (SMP0072919); De Novo Triacylglycerol Biosynthesis TG(14:0/18:4(6Z,9Z,12Z,15Z)/20:3(5Z,8Z,11Z)) (SMP0072920); De Novo Triacylglycerol Biosynthesis TG(14:0/18:4(6Z,9Z,12Z,15Z)/20:3(8Z,11Z,14Z)) (SMP0072921); De Novo Triacylglycerol Biosynthesis TG(14:0/18:4(6Z,9Z,12Z,15Z)/20:4(5Z,8Z,11Z,14Z)) (SMP0072922); De Novo Triacylglycerol Biosynthesis TG(14:0/18:4(6Z,9Z,12Z,15Z)/20:4(8Z,11Z,14Z,17Z)) (SMP0072923); De Novo Triacylglycerol Biosynthesis TG(14:0/18:4(6Z,9Z,12Z,15Z)/20:5(5Z,8Z,11Z,14Z,17Z)) (SMP0072924); De Novo Triacylglycerol Biosynthesis TG(14:0/18:4(6Z,9Z,12Z,15Z)/22:0) (SMP0072925); De Novo Triacylglycerol Biosynthesis TG(14:0/18:4(6Z,9Z,12Z,15Z)/22:1(13Z)) (SMP0072926); De Novo Triacylglycerol Biosynthesis TG(14:0/18:4(6Z,9Z,12Z,15Z)/22:2(13Z,16Z)) (SMP0072927); De Novo Triacylglycerol Biosynthesis TG(14:0/18:4(6Z,9Z,12Z,15Z)/22:4(7Z,10Z,13Z,16Z)) (SMP0072928); De Novo Triacylglycerol Biosynthesis TG(14:0/18:4(6Z,9Z,12Z,15Z)/22:5(4Z,7Z,10Z,13Z,16Z)) (SMP0072929); De Novo Triacylglycerol Biosynthesis TG(14:0/18:4(6Z,9Z,12Z,15Z)/22:5(7Z,10Z,13Z,16Z,19Z)) (SMP0072930); De Novo Triacylglycerol Biosynthesis TG(14:0/18:4(6Z,9Z,12Z,15Z)/22:6(4Z,7Z,10Z,13Z,16Z,19Z)) (SMP0072931); De Novo Triacylglycerol Biosynthesis TG(14:0/18:4(6Z,9Z,12Z,15Z)/24:0) (SMP0072932); De Novo Triacylglycerol Biosynthesis TG(14:0/18:4(6Z,9Z,12Z,15Z)/24:1(15Z)) (SMP0072933); De Novo Triacylglycerol Biosynthesis TG(14:0/20:0/20:0) (SMP0072934); De Novo Triacylglycerol Biosynthesis TG(14:0/20:0/20:1(11Z)) (SMP0072935); De Novo Triacylglycerol Biosynthesis TG(14:0/20:0/20:2(11Z,14Z)) (SMP0072936); De Novo Triacylglycerol Biosynthesis TG(14:0/20:0/20:3(5Z,8Z,11Z)) (SMP0072937); De Novo Triacylglycerol Biosynthesis TG(14:0/20:0/20:3(8Z,11Z,14Z)) (SMP0072938); De Novo Triacylglycerol Biosynthesis TG(14:0/20:0/20:4(5Z,8Z,11Z,14Z)) (SMP0072939); De Novo Triacylglycerol Biosynthesis TG(14:0/20:0/20:4(8Z,11Z,14Z,17Z)) (SMP0072940); De Novo Triacylglycerol Biosynthesis TG(14:0/20:0/20:5(5Z,8Z,11Z,14Z,17Z)) (SMP0072941); De Novo Triacylglycerol Biosynthesis TG(14:0/20:0/22:0) (SMP0072942); De Novo Triacylglycerol Biosynthesis TG(14:0/20:0/22:1(13Z)) (SMP0072943); De Novo Triacylglycerol Biosynthesis TG(14:0/20:0/22:2(13Z,16Z)) (SMP0072944); De Novo Triacylglycerol Biosynthesis TG(14:0/20:0/22:4(7Z,10Z,13Z,16Z)) (SMP0072945); De Novo Triacylglycerol Biosynthesis TG(14:0/20:0/22:5(4Z,7Z,10Z,13Z,16Z)) (SMP0072946); De Novo Triacylglycerol Biosynthesis TG(14:0/20:0/22:5(7Z,10Z,13Z,16Z,19Z)) (SMP0072947); De Novo Triacylglycerol Biosynthesis TG(14:0/20:0/22:6(4Z,7Z,10Z,13Z,16Z,19Z)) (SMP0072948); De Novo Triacylglycerol Biosynthesis TG(14:0/20:0/24:0) (SMP0072949); De Novo Triacylglycerol Biosynthesis TG(14:0/20:0/24:1(15Z)) (SMP0072950); De Novo Triacylglycerol Biosynthesis TG(14:0/20:1(11Z)/20:1(11Z)) (SMP0072951); De Novo Triacylglycerol Biosynthesis TG(14:0/20:1(11Z)/20:2(11Z,14Z)) (SMP0072952); De Novo Triacylglycerol Biosynthesis TG(14:0/20:1(11Z)/20:3(5Z,8Z,11Z)) (SMP0072953); De Novo Triacylglycerol Biosynthesis TG(14:0/20:1(11Z)/20:3(8Z,11Z,14Z)) (SMP0072954); De Novo Triacylglycerol Biosynthesis TG(14:0/20:1(11Z)/20:4(5Z,8Z,11Z,14Z)) (SMP0072955); De Novo Triacylglycerol Biosynthesis TG(14:0/20:1(11Z)/20:4(8Z,11Z,14Z,17Z)) (SMP0072956); De Novo Triacylglycerol Biosynthesis TG(14:0/20:1(11Z)/20:5(5Z,8Z,11Z,14Z,17Z)) (SMP0072957); De Novo Triacylglycerol Biosynthesis TG(14:0/20:1(11Z)/22:0) (SMP0072958); De Novo Triacylglycerol Biosynthesis TG(14:0/20:1(11Z)/22:1(13Z)) (SMP0072959); De Novo Triacylglycerol Biosynthesis TG(14:0/20:1(11Z)/22:2(13Z,16Z)) (SMP0072960); De Novo Triacylglycerol Biosynthesis TG(14:0/20:1(11Z)/22:4(7Z,10Z,13Z,16Z)) (SMP0072961); De Novo Triacylglycerol Biosynthesis TG(14:0/20:1(11Z)/22:5(4Z,7Z,10Z,13Z,16Z)) (SMP0072962); De Novo Triacylglycerol Biosynthesis TG(14:0/20:1(11Z)/22:5(7Z,10Z,13Z,16Z,19Z)) (SMP0072963); De Novo Triacylglycerol Biosynthesis TG(14:0/20:1(11Z)/22:6(4Z,7Z,10Z,13Z,16Z,19Z)) (SMP0072964); De Novo Triacylglycerol Biosynthesis TG(14:0/20:1(11Z)/24:0) (SMP0072965); De Novo Triacylglycerol Biosynthesis TG(14:0/20:1(11Z)/24:1(15Z)) (SMP0072966); De Novo Triacylglycerol Biosynthesis TG(14:0/20:2(11Z,14Z)/20:2(11Z,14Z)) (SMP0072967); De Novo Triacylglycerol Biosynthesis TG(14:0/20:2(11Z,14Z)/20:3(5Z,8Z,11Z)) (SMP0072968); De Novo Triacylglycerol Biosynthesis TG(14:0/20:2(11Z,14Z)/20:3(8Z,11Z,14Z)) (SMP0072969); De Novo Triacylglycerol Biosynthesis TG(14:0/20:2(11Z,14Z)/20:4(5Z,8Z,11Z,14Z)) (SMP0072970); De Novo Triacylglycerol Biosynthesis TG(14:0/20:2(11Z,14Z)/20:4(8Z,11Z,14Z,17Z)) (SMP0072971); De Novo Triacylglycerol Biosynthesis TG(14:0/20:2(11Z,14Z)/20:5(5Z,8Z,11Z,14Z,17Z)) (SMP0072972); De Novo Triacylglycerol Biosynthesis TG(14:0/20:2(11Z,14Z)/22:0) (SMP0072973); De Novo Triacylglycerol Biosynthesis TG(14:0/20:2(11Z,14Z)/22:1(13Z)) (SMP0072974); De Novo Triacylglycerol Biosynthesis TG(14:0/20:2(11Z,14Z)/22:2(13Z,16Z)) (SMP0072975); De Novo Triacylglycerol Biosynthesis TG(14:0/20:2(11Z,14Z)/22:4(7Z,10Z,13Z,16Z)) (SMP0072976); De Novo Triacylglycerol Biosynthesis TG(14:0/20:2(11Z,14Z)/22:5(4Z,7Z,10Z,13Z,16Z)) (SMP0072977); De Novo Triacylglycerol Biosynthesis TG(14:0/20:2(11Z,14Z)/22:5(7Z,10Z,13Z,16Z,19Z)) (SMP0072978); De Novo Triacylglycerol Biosynthesis TG(14:0/20:2(11Z,14Z)/22:6(4Z,7Z,10Z,13Z,16Z,19Z)) (SMP0072979); De Novo Triacylglycerol Biosynthesis TG(14:0/20:2(11Z,14Z)/24:0) (SMP0072980); De Novo Triacylglycerol Biosynthesis TG(14:0/20:2(11Z,14Z)/24:1(15Z)) (SMP0072981); De Novo Triacylglycerol Biosynthesis TG(14:0/20:3(5Z,8Z,11Z)/20:3(5Z,8Z,11Z)) (SMP0072982); De Novo Triacylglycerol Biosynthesis TG(14:0/20:3(5Z,8Z,11Z)/20:3(8Z,11Z,14Z)) (SMP0072983); De Novo Triacylglycerol Biosynthesis TG(14:0/20:3(5Z,8Z,11Z)/20:4(5Z,8Z,11Z,14Z)) (SMP0072984); De Novo Triacylglycerol Biosynthesis TG(14:0/20:3(5Z,8Z,11Z)/20:4(8Z,11Z,14Z,17Z)) (SMP0072985); De Novo Triacylglycerol Biosynthesis TG(14:0/20:3(5Z,8Z,11Z)/20:5(5Z,8Z,11Z,14Z,17Z)) (SMP0072986)

Protein: Dihydroxyacetone phosphate acyltransferase (gene GNPAT, UniProt A4IF87, BMDBP00212) (part 18 of 47)